Regulator: BRF1 (BRF1 general transcription factor IIIB subunit)
Species: Homo sapiens
Database: CollecTRI2
Regulator class: candidate transcription cofactor
Content: signed links from curated resources and from text mining of abstracts (ExTRI2); counts in brackets are statements of an increase or a decrease

Activated targets (2):
- CASP3 (caspase 3): ExTRI2; PMID 15880358
- E2F1 (E2F transcription factor 1): ExTRI2; PMID 17877750

Repressed targets (5):
- BIRC2 (baculoviral IAP repeat containing 2): ExTRI2; PMID 15880358
- BIRC3 (baculoviral IAP repeat containing 3): ExTRI2 (0 up, 3 down); PMID 15880358
- PER2 (period circadian regulator 2): ExTRI2; PMID 35510877
- TBP (TATA-box binding protein): ExTRI2; PMID 35925837, 19620725
- UCP1 (uncoupling protein 1): ExTRI2 (0 up, 2 down); PMID 26711342

Targets with no sign in the literature, given a positive sign by the database's default rules (7):
- PTK2B (protein tyrosine kinase 2 beta): ExTRI2; PMID 17030608
- ELK1 (ETS transcription factor ELK1): ExTRI2; PMID 19620725
- DLL4 (delta like canonical Notch ligand 4): ExTRI2; PMID 21832157
- JUN (Jun proto-oncogene, AP-1 transcription factor subunit): ExTRI2; PMID 21106530
- TAF1A (TATA-box binding protein associated factor, RNA polymerase I subunit A): ExTRI2; PMID 35925837
- NANOG (Nanog homeobox): ExTRI2; PMID 24733888
- CDKN1A (cyclin dependent kinase inhibitor 1A): ExTRI2; PMID 26067234
